Key mediators and mechanisms of lung‐kidney cross talk after organ injury
Organ Crosstalk During Injury: Mechanisms of Lung–Kidney Interaction in Critical Illness. Kathryn M. Sullivan, et al. Compr Physiol. 2025 Dec 03;15(6). PMC12676082, F1

Key mediators and mechanisms of lung‐kidney cross talk after organ injury. (A) Experimental evidence of lung injury after kidney injury supports a wide range of mediators: Inflammatory cytokines including IL‐6, IL‐8; the tumor necrosis factor pathway (TNF‐α/TNFR1) activation; pattern recognition receptors (PRRs) such as toll‐like receptor 4 (TLR4) which bind to danger‐associated molecular patterns (DAMPs) and pathogen‐associated molecular patterns (PAMPs); creation of neutrophil extracellular traps (NETs) and circulating histones; mitochondrial dysfunction and metabolic reprogramming; recruitment of macrophages, neutrophils and T‐cells to the lung; and impaired alveolar fluid clearance through effects on water and sodium transport. (B) Experimental evidence of kidney injury after lung injury includes inflammatory biomarkers such as IL‐6, soluble tumor necrosis factor (sTNFR‐I and sTNFR‐II), plasminogen activator inhibitor 1 (PAI‐1); effects of injurious mechanical ventilation; and consequences of fluid administration including negative effects of volume overload

Possible Homo sapiens genes, matched automatically to the figure's text: SPINK5, ACP5, CD40LG, TRAF2, TRRAP, TDRD7, SCYL1, H1-0, H1-1, H1-2, H1-3, H1-4, H1-5, H1-6, H1-7, H1-8, H1-10, H2AB1, H2AJ, H2AZ2, H2AX, MACROH2A1, MACROH2A2, H2AZ1, H2AC1, H2AC6, H2AC7, H2AC12, H2AC14, H2AC21, H2AC20, H2AC25, H2BC1, H2BC3, H2BC5, H2BC9, H2BC11, H2BC12, H2BC13, H2BC14, H2BC15, H2BC17, H2BC18, H2BC19P, H2BC20P, H2BC21, H2BC26, H2BC12L, H2BW2, H2BW1, H3-4, H3-5, H4C7
